IKZF1: innate immunity interactions
Curated in InnateDB. Organism: Homo sapiens.

- GATA3 physically associates with the IKZF1 gene (physical association; IKZF1 DNA). chromatin immunoprecipitation assay, T-helper 1 cell, peripheral blood, PMID 23232398
- GATA3 physically associates with the IKZF1 gene (physical association; IKZF1 DNA). chromatin immunoprecipitation assay, T-helper 2 cell, peripheral blood, PMID 23232398
- IKZF1 physically associates with CDKN1A promoter (physical association; IKZF1 DNA, CDKN1A DNA). chromatin immunoprecipitation assay, epithelial cell of lung, lung adenocarcinoma cell line, PMID 24522918
- IKZF1 physically associates with EBF1 promoter (physical association; IKZF1 DNA, EBF1 DNA). chromatin immunoprecipitation assay, epithelial cell of lung, lung adenocarcinoma cell line, PMID 24522918
- IKZF1 physically associates with MCL1 promoter (physical association; IKZF1 DNA, MCL1 DNA). chromatin immunoprecipitation assay, B cell, B-lymphoblastoid cell line, PMID 24522918
- TBX21 (T-bet) physically associates with the IKZF1 gene (physical association; IKZF1 DNA). chromatin immunoprecipitation assay, T-helper 1 cell, peripheral blood, PMID 23232398